A KEGG ortholog group

## Pathways
  beta-Lactam resistance (map01501)

## Modules
  Multidrug resistance, efflux pump AdeABC (M00649)

## Functional classification
  KEGG Orthology (KO) > Brite Hierarchies > Protein families: signaling and cellular processes > Transporters
  KEGG Orthology (KO) > Brite Hierarchies > Protein families: signaling and cellular processes > Antimicrobial resistance genes
  Transporters > Other transporters > Pores ion channels
  Antimicrobial resistance genes > Gene sets > Multipdrug resistance modules > Multidrug resistance, efflux pump AdeABC

Name of this ortholog: outer membrane protein, multidrug efflux system
KEGG ortholog K18147
Symbol: adeC

## Cross-references
  COG: COG1538
  TC: 1.B.17 2.A.6.2.40

## References
  Wieczorek P et al. Multidrug resistant Acinetobacter baumannii--the role of AdeABC (RND family) efflux pump in resistance to antibiotics. Folia Histochem Cytobiol 46:257-67 (2008) doi:10.2478/v10042-008-0056-x
  Magnet S et al. Resistance-nodulation-cell division-type efflux pump involved in aminoglycoside resistance in Acinetobacter baumannii strain BM4454. Antimicrob Agents Chemother 45:3375-80 (2001) doi:10.1128/AAC.45.12.3375-3380.2001
